Purine metabolism in Gloeocapsopsis dulcis
Subsystem of Moore2023 - Gloeocapsopsis dulcis model  (BioModels MODEL2303050001), a genome-scale metabolic model of Gloeocapsopsis dulcis. It holds 71 reactions.
The model assigns no subsystems; reactions are grouped by the KEGG pathway of their KEGG reaction, so a group may be only a fragment of its pathway.

1. (S)(+)-Allantoin racemase, EC 5.1.99.3
   Allantoin <=> (R)-Allantoin  (cytosol)
   KEGG R03925; MetaNetX MNXR108531, MNXR134397

2. allantoin racemase, EC 5.1.99.3
   (S)-(+)-allantoin <=> (R)-Allantoin  (cytosol)
   Rhea 10807; KEGG R03925

3. Adenosine 5'-monophosphate phosphohydrolase, EC 3.1.3.5
   H2O + AMP => Phosphate + Adenosine  (cytosol)
   Rhea 29378, 29376; KEGG R00183; MetaNetX MNXR102037

4. Adenosine aminohydrolase, EC 3.5.4.4
   H2O + H+ + Adenosine => NH3 + Inosine  (cytosol)
   Rhea 24411; KEGG R01560; MetaNetX MNXR95432

5. Inosine ribohydrolase, EC 3.2.2.2, 3.2.2.8, 3.2.2.1
   H2O + Inosine <=> D-Ribose + HYXN  (cytosol)
   Rhea 16660, 16658; KEGG R01770; MetaNetX MNXR100844

6. Xanthosine ribohydrolase, EC 3.2.2.8, 3.2.2.1
   H2O + Xanthosine <=> D-Ribose + XAN  (cytosol)
   Rhea 27995, 27997; KEGG R02143; MetaNetX MNXR105245

7. Guanosine ribohydrolase, EC 3.2.2.8, 3.2.2.1
   H2O + Guanosine <=> D-Ribose + Guanine  (cytosol)
   Rhea 30772, 30774; KEGG R01677; MetaNetX MNXR100392

8. Guanine aminohydrolase, EC 3.5.4.3
   H2O + H+ + Guanine => NH3 + XAN  (cytosol)
   Rhea 14666, 14668; KEGG R01676; MetaNetX MNXR100464

9. hypoxanthine:NAD+ oxidoreductase, EC 1.17.1.4
   H2O + NAD + HYXN <=> NADH + H+ + XAN  (cytosol)
   Rhea 24673, 24671; KEGG R01768; MetaNetX MNXR100747

10. XMP:pyrophosphate phosphoribosyltransferase, EC 2.4.2.22, 2.4.2.8
   PRPP + XAN => PPi + H+ + XMP  (cytosol)
   Rhea 10802, 10803; KEGG R02142; MetaNetX MNXR105243, MNXR138922

11. Xanthosine-5'-phosphate:L-glutamine amido-ligase (AMP-forming), EC 6.3.5.2
   H2O + ATP + L-Glutamine + XMP => PPi + AMP + L-Glutamate + 3 H+ + GMP  (cytosol)
   Rhea 11683, 11681; KEGG R01231; MetaNetX MNXR100384, MNXR138486

12. ATP:GMP phosphotransferase, EC 2.7.4.8
   ATP + H+ + GMP <=> ADP + GDP  (cytosol)
   Rhea 20783; KEGG R00332; MetaNetX MNXR100144

13. Guanosine 5'-monophosphate phosphohydrolase, EC 3.1.3.5
   H2O + GMP => Phosphate + Guanosine  (cytosol)
   Rhea 27715, 27717; KEGG R01227; MetaNetX MNXR100381

14. IMP:NAD+ oxidoreductase, EC 1.1.1.205
   H2O + NAD + IMP <=> NADH + H+ + XMP  (cytosol)
   Rhea 11711; KEGG R01130; MetaNetX MNXR138530, MNXR100830

15. Xanthosine 5'-phosphate phosphohydrolase, EC 3.1.3.5
   H2O + XMP => Phosphate + Xanthosine  (cytosol)
   Rhea 28533, 28531; KEGG R02719; MetaNetX MNXR102029, MNXR138658

16. xanthine:NAD+ oxidoreductase, EC 1.1.1.204, 1.17.1.4
   H2O + NAD + XAN => NADH + H+ + Urate  (cytosol)
   Rhea 16672; KEGG R02103; MetaNetX MNXR105225

17. GMP:diphosphate 5-phospho-alpha-D-ribosyltransferase, EC 2.4.2.7, 2.4.2.22, 2.4.2.8
   PRPP + Guanine => PPi + H+ + GMP  (cytosol)
   Rhea 25427; KEGG R01229; MetaNetX MNXR100409

18. Carbamoyl-phosphate:oxamate carbamoyltransferase, EC 2.1.3.5
   Carbamoylphosphate + Oxamate => Phosphate + Oxalurate  (cytosol)
   Rhea 22986, 22987; KEGG R02937; MetaNetX MNXR102236

19. 2'-Deoxyadenosine 5'-triphosphate:oxydized-thioredoxin 2'-oxidoreductase, EC 1.17.4.2
   ATP + trdrd => dATP + trdox + H2O  (cytosol)
   KEGG R02014; MetaNetX MNXR104070

20. dATP:pyruvate 2-O-phosphotransferase, EC 2.7.1.40
   Pyruvate + dATP <=> Phosphoenolpyruvate + H+ + dADP  (cytosol)
   Rhea 30730; KEGG R01138; MetaNetX MNXR97145

21. ATP:pyruvate 2-O-phosphotransferase, EC 2.7.1.40
   ADP + Phosphoenolpyruvate + H+ => ATP + Pyruvate  (cytosol)
   Rhea 18160; KEGG R00200; MetaNetX MNXR103371

22. GTP:pyruvate 2-O-phosphotransferase, EC 2.7.1.40
   Pyruvate + GTP => GDP + Phosphoenolpyruvate + H+  (cytosol)
   Rhea 30298; KEGG R00430; MetaNetX MNXR100460

23. dGTP:pyruvate 2-O-phosphotransferase, EC 2.7.1.40
   Pyruvate + dGTP <=> Phosphoenolpyruvate + H+ + dGDP  (cytosol)
   Rhea 30794; KEGG R01858; MetaNetX MNXR95613

24. ATP:(d)GMP phosphotransferase, EC 2.7.4.12, 2.7.4.8
   ATP + H+ + dGMP <=> ADP + dGDP  (cytosol)
   Rhea 12700, 12698; KEGG R02090; MetaNetX MNXR97320

25. ATP:dGDP phosphotransferase, EC 2.7.4.6
   ATP + dGDP <=> ADP + dGTP  (cytosol)
   Rhea 27691, 27693; KEGG R01857; MetaNetX MNXR96118

26. 2'-Deoxyguanosine 5'-triphosphate diphosphohydrolase, EC 3.6.1.19, 3.6.1.-
   H2O + dGTP => PPi + 2 H+ + dGMP  (cytosol)
   Rhea 28365; KEGG R01855; MetaNetX MNXR102049

27. 2'-Deoxyguanosine 5'-monophosphate phosphohydrolase, EC 3.1.3.5
   H2O + dGMP => Phosphate + Deoxyguanosine  (cytosol)
   Rhea 29382; KEGG R01968; MetaNetX MNXR102038

28. dGTP triphosphohydrolase, EC 3.1.5.1
   H2O + dGTP <=> Deoxyguanosine + Triphosphate  (cytosol)
   Rhea 15196, 15194; KEGG R01856; MetaNetX MNXR102057

29. ATP:dADP phosphotransferase, EC 2.7.4.6
   ATP + dADP <=> ADP + dATP  (cytosol)
   Rhea 27675, 27677; KEGG R01137; MetaNetX MNXR101940

30. ATP:dAMP phosphotransferase, EC 2.7.4.3, 2.7.4.11
   ATP + H+ + dAMP <=> ADP + dADP  (cytosol)
   Rhea 23103; KEGG R01547; MetaNetX MNXR96117

31. ATP:IDP phosphotransferase, EC 2.7.4.6
   ATP + IDP <=> ADP + ITP  (cytosol)
   Rhea 30350; KEGG R00722; MetaNetX MNXR101941

32. Inosine 5'-triphosphate pyrophosphohydrolase, EC 3.6.1.19, 3.6.1.8, 3.6.1.-
   H2O + ITP => PPi + 2 H+ + IMP  (cytosol)
   Rhea 29400, 29402; KEGG R00720; MetaNetX MNXR102056

33. IMP 1,2-hydrolase (decyclizing), EC 3.5.4.10, 2.1.2.3
   H2O + IMP <=> FAICAR  (cytosol)
   Rhea 18448; KEGG R01127; MetaNetX MNXR100783

34. 10-Formyltetrahydrofolate:5'-phosphoribosyl-5-amino-4-imidazolecarboxamide formyltransferase, EC 2.1.2.3
   10-Formyltetrahydrofolate + AICAR <=> Tetrahydrofolate + FAICAR  (cytosol)
   Rhea 22195; KEGG R04560; MetaNetX MNXR139287

35. 10-Formyltetrahydrofolate:5'-phosphoribosylglycinamide formyltransferase, EC 2.1.2.2
   10-Formyltetrahydrofolate + GAR <=> H+ + Tetrahydrofolate + N-Formyl-GAR  (cytosol)
   Rhea 15056; KEGG R04325; MetaNetX MNXR139268

36. 5'-Phosphoribosylformylglycinamide:L-glutamine amido-ligase (ADP-forming), EC 6.3.5.3
   H2O + ATP + L-Glutamine + N-Formyl-GAR => ADP + Phosphate + L-Glutamate + H+ + 5'-Phosphoribosylformylglycinamidine  (cytosol)
   Rhea 17132; KEGG R04463; MetaNetX MNXR139278, MNXR108904

37. 2-(Formamido)-N1-(5-phosphoribosyl)acetamidine cyclo-ligase (ADP-forming), EC 6.3.3.1
   ATP + 5'-Phosphoribosylformylglycinamidine => ADP + Phosphate + H+ + AIR  (cytosol)
   Rhea 23035, 23033; KEGG R04208; MetaNetX MNXR108734, MNXR139261

38. 5-amino-1-(5-phospho-D-ribosyl)imidazole:carbon-dioxide ligase (ADP-forming), EC 6.3.4.18
   ATP + H2CO3 + AIR => ADP + Phosphate + H+ + 5-phosphoribosyl-5-carboxyaminoimidazole  (cytosol)
   Rhea 19320, 19318; KEGG R07404; MetaNetX MNXR111053

39. 5-carboxyamino-1-(5-phospho-D-ribosyl)imidazole carboxymutase, EC 5.4.99.18
   5-phosphoribosyl-5-carboxyaminoimidazole <=> 5'-Phosphoribosyl-4-carboxy-5-aminoimidazole  (cytosol)
   Rhea 13196, 13194; KEGG R07405; MetaNetX MNXR95645

40. 1-(5-Phosphoribosyl)-5-amino-4-carboxyimidazole:L-aspartate ligase (ADP-forming), EC 6.3.2.6
   ATP + L-Aspartate + 5'-Phosphoribosyl-4-carboxy-5-aminoimidazole => ADP + Phosphate + H+ + SAICAR  (cytosol)
   Rhea 22629, 22631; KEGG R04591; MetaNetX MNXR108987, MNXR103158

41. 1-(5'-Phosphoribosyl)-5-amino-4-(N-succinocarboxamide)-imidazole AMP-lyase, EC 4.3.2.2
   SAICAR <=> H+ + Fumarate + AICAR  (cytosol)
   Rhea 23923; KEGG R04559; MetaNetX MNXR108966, MNXR95494

42. N6-(1,2-dicarboxyethyl)AMP AMP-lyase (fumarate-forming), EC 4.3.2.2
   Adenylosuccinate <=> AMP + Fumarate  (cytosol)
   Rhea 16856; KEGG R01083; MetaNetX MNXR140008, MNXR95493

43. 1-(5'-Phosphoribosyl)-5-amino-4-imidazolecarboxamide:pyrophosphate phosphoribosyltransferase, EC 2.4.2.7
   PPi + H+ + AICAR <=> PRPP + 5-Amino-4-imidazolecarboxyamide  (cytosol)
   Rhea 31138; KEGG R04378; MetaNetX MNXR95483

44. 5-phosphoribosylamine:diphosphate phospho-alpha-D-ribosyltransferase (glutamate-amidating), EC 2.4.2.14
   H2O + L-Glutamine + PRPP => PPi + L-Glutamate + H+ + 5-Phosphoribosylamine  (cytosol)
   Rhea 14908; KEGG R01072; MetaNetX MNXR100287

45. 5-Phospho-D-ribosylamine:glycine ligase (ADP-forming), EC 6.3.4.13
   ATP + Glycine + 5-Phosphoribosylamine => ADP + Phosphate + H+ + GAR  (cytosol)
   Rhea 17456; KEGG R04144; MetaNetX MNXR103139

46. AMP:diphosphate phospho-D-ribosyltransferase, EC 2.4.2.7, 2.4.2.8
   PRPP + Adenine => PPi + AMP + H+  (cytosol)
   Rhea 16612; KEGG R00190; MetaNetX MNXR95482

47. ATP:D-ribose-5-phosphate diphosphotransferase, EC 2.7.6.1
   ATP + ribose-5-phosphate <=> AMP + H+ + PRPP  (cytosol)
   Rhea 15612; KEGG R01049; MetaNetX MNXR106802

48. IMP:L-aspartate ligase (GDP-forming), EC 6.3.4.4
   GTP + L-Aspartate + IMP => Phosphate + GDP + 2 H+ + Adenylosuccinate  (cytosol)
   Rhea 15754, 15756; KEGG R01135; MetaNetX MNXR95495, MNXR140004

49. Inosine 5'-monophosphate phosphohydrolase, EC 3.1.3.5, 3.1.3.99
   H2O + IMP => Phosphate + Inosine  (cytosol)
   Rhea 27721, 27719; KEGG R01126; MetaNetX MNXR102030

50. 5-Hydroxyisourate amidohydrolase, EC 3.5.2.17
   H2O + 5-Hydroxyisourate => H+ + 5-Hydroxy-2-oxo-4-ureido-2,5-dihydro-1H-imidazole-5-carboxylate  (cytosol)
   Rhea 23737, 23739; KEGG R06601; MetaNetX MNXR100652

51. 5-hydroxy-2-oxo-4-ureido-2,5-dihydro-1H-imidazole-5-carboxylate carboxy-lyase [(S)-allantoin-forming], EC 4.1.1.97
   H+ + 5-Hydroxy-2-oxo-4-ureido-2,5-dihydro-1H-imidazole-5-carboxylate => CO2 + (S)-(+)-allantoin  (cytosol)
   Rhea 26302; KEGG R06604

52. rxn04457
   5-Hydroxy-2-oxo-4-ureido-2,5-dihydro-1H-imidazole-5-carboxylate => CO2 + (R)-Allantoin  (cytosol)
   KEGG R06605; MetaNetX MNXR110387

53. ATP:sulfate adenylyltransferase, EC 2.7.7.4
   ATP + Sulfate => PPi + APS  (cytosol)
   Rhea 18136; KEGG R00529; MetaNetX MNXR104240

54. ATP:adenylylsulfate 3'-phosphotransferase, EC 2.7.1.25
   ATP + APS => ADP + 3-phosphoadenylylsulfate + H+  (cytosol)
   KEGG R00509; MetaNetX MNXR95159

55. guanosine-3',5'-bis(diphosphate) 3'-diphosphohydrolase, EC 3.1.7.2
   H2O + Guanosine 3',5'-bis(diphosphate) => PPi + GDP  (cytosol)
   Rhea 14256, 14254; KEGG R00336; MetaNetX MNXR103109

56. GTP diphosphohydrolase (diphosphate-forming), EC 3.6.1.19, 3.6.1.8
   H2O + GTP => PPi + 2 H+ + GMP  (cytosol)
   Rhea 29394; KEGG R00426; MetaNetX MNXR102052

57. ATP:dIDP phosphotransferase, EC 2.7.4.6
   ATP + dIDP <=> ADP + dITP  (cytosol)
   Rhea 30942; KEGG R03530; MetaNetX MNXR101934

58. 2'-Deoxyinosine-5'-triphosphate pyrophosphohydrolase, EC 3.6.1.19, 3.6.1.-
   H2O + dITP => PPi + 2 H+ + dIMP  (cytosol)
   Rhea 28343, 28345; KEGG R03531; MetaNetX MNXR102050

59. 2'-Deoxyadenosine 5'-monophosphate phosphohydrolase, EC 3.1.3.5
   H2O + dAMP => Phosphate + Deoxyadenosine  (cytosol)
   Rhea 29374; KEGG R02088; MetaNetX MNXR102036

60. Deoxyadenosine aminohydrolase, EC 3.5.4.4
   H2O + H+ + Deoxyadenosine => NH3 + Deoxyinosine  (cytosol)
   Rhea 28193; KEGG R02556; MetaNetX MNXR97076

61. ATP:AMP phosphotransferase, EC 2.7.4.3
   ATP + AMP + H+ <=> 2 ADP  (cytosol)
   Rhea 12976; KEGG R00127; MetaNetX MNXR95450

62. ATP diphosphohydrolase (diphosphate-forming), EC 3.6.1.8
   H2O + ATP => PPi + AMP + 2 H+  (cytosol)
   Rhea 14246, 14248; KEGG R00087; MetaNetX MNXR102054

63. ADPribose ribophosphohydrolase, EC 3.6.1.21, 3.6.1.13, 3.6.1.53, 3.6.1.-
   H2O + ADPribose => AMP + 2 H+ + ribose-5-phosphate  (cytosol)
   Rhea 10415, 10413; KEGG R01054; MetaNetX MNXR106807

64. XTP pyrophosphohydrolase, EC 3.6.1.66, 3.6.1.19, 3.6.1.-
   H2O + XTP => PPi + 2 H+ + XMP  (cytosol)
   Rhea 28611, 28613; KEGG R02720; MetaNetX MNXR138659, MNXR102051

65. ATP diphosphate-lyase (cyclizing; 3',5'-cyclic-AMP-forming), EC 4.6.1.1
   ATP => PPi + H+ + cAMP  (cytosol)
   Rhea 15390, 15392; KEGG R00089; MetaNetX MNXR95444

66. Adenosine 3',5'-phosphate 5'-nucleotidohydrolase, EC 3.1.4.17, 3.1.4.53
   H2O + cAMP <=> AMP + H+  (cytosol)
   Rhea 25278, 25280; KEGG R00191; MetaNetX MNXR95886

67. ATP:GDP phosphotransferase, EC 2.7.4.6
   ATP + GDP <=> ADP + GTP  (cytosol)
   Rhea 27689, 27687; KEGG R00330; MetaNetX MNXR96119

68. ATP:GTP 3'-diphosphotransferase, EC 2.7.6.5
   ATP + GTP => AMP + 2 H+ + Guanosine 5'-triphosphate,3'-diphosphate  (cytosol)
   Rhea 22089, 22091; KEGG R00429; MetaNetX MNXR100457

69. 2'-Deoxyguanosine 5'-diphosphate:oxidized-thioredoxin 2'-oxidoreductase, EC 1.17.4.1
   GDP + trdrd => H2O + dGDP + trdox  (cytosol)
   Rhea 28033, 28032; KEGG R02019; MetaNetX MNXR104062

70. GTP phosphohydrolase (vesicle-releasing), EC 3.6.5.5, 3.6.1.5, 3.6.5.3, 3.6.5.6, 3.6.5.2, 3.6.5.1, 3.6.5.4, 3.6.1.15
   H2O + GTP => Phosphate + GDP + H+  (cytosol)
   Rhea 19670, 19672; KEGG R00335; MetaNetX MNXR102043

71. Urea amidohydrolase, EC 3.5.1.5
   H2O + 2 H+ + Urea => CO2 + 2 NH3  (cytosol)
   Rhea 20560; KEGG R00131; MetaNetX MNXR105153